Decrease, Leaf development leads to Decrease, Reproduction
Key event relationship 2335, AOP-Wiki
Upstream event: Decrease, Leaf development
Downstream event: Decrease, Reproduction

Part of:
- Oxygen-evolving complex damage leading to population decline via inhibition of photosynthesis (AOP 389)